MNXR148166: (6aR,11aR)-3,9-dihydroxypterocarpan,[reduced NADPH---hemoprotein reductase]:oxygen oxidoreductase (6a-hydroxylating)

Reaction: (6aS,11aS)-3,6a,9-trihydroxypterocarpan + [Oxidized NADPH---hemoprotein reductase] + H2O = (6aR,11aR)-3,9-dihydroxypterocarpan + [Reduced NADPH---hemoprotein reductase] + O2
Not balanced or not checked.
Compounds:
- (6aS,11aS)-3,6a,9-trihydroxypterocarpan (MNXM1299; chebi:15649), C15H12O5, charge 0, SMILES OC1=CC2=C(C=C1)[C@@H]1OC3=C(C=CC(O)=C3)[C@]1(O)CO2
- [Oxidized NADPH---hemoprotein reductase] (MNXM729103; keggC:C03161)
- H2O (WATER; mnx:WATER), H2O, charge 0, SMILES [H]O[H]
- (6aR,11aR)-3,9-dihydroxypterocarpan (MNXM2751; chebi:15648), C15H12O4, charge 0, SMILES OC1=CC=C2C(=C1)O[C@H]1C3=CC=C(O)C=C3OC[C@@H]21
- [Reduced NADPH---hemoprotein reductase] (MNXM728239; keggC:C03024)
- O2 (MNXM735438; chebi:15379), O2, charge 0, SMILES O=O
EC numbers: 1.14.14.93 (3,9-dihydroxypterocarpan 6a-monooxygenase)

The same reaction in each source database:
- KEGG R03452 ((6aR,11aR)-3,9-dihydroxypterocarpan,[reduced NADPH---hemoprotein reductase]:oxygen oxidoreductase (6a-hydroxylating)): 3,9-Dihydroxypterocarpan + [Reduced NADPH---hemoprotein reductase] + Oxygen <=> 3,6,9-Trihydroxypterocarpan + [Oxidized NADPH---hemoprotein reductase] + H2O
